# TEKT3
Organism: Homo sapiens
Identifier: Q9BXF9
Protein name: Tektin-3

Regulation collected from pathway and interaction resources:
- Binding partners, no direction known: SPAG8 [HuRI, IntAct; PMID 32296183]; TRAF2 [HuRI, IntAct; PMID 25416956, 32296183]

Intercellular roles and location: intracellular